MNXR134007: reaction in the MetaNetX namespace

Reaction: succinyl-CoA (MNXM1104774) + D-phenylalanine (MNXM2365) = N-Succinyl-D-phenylalanine (MNXM164970) + CoA (MNXM727276)
Not balanced or not checked.
Compounds:
- succinyl-CoA (MNXM1104774; chebi:57292), C25H35N7O19P3S, charge -5, SMILES CC(C)(COP(=O)([O-])OP(=O)([O-])OC[C@H]1O[C@@H](N2C=NC3=C2N=CN=C3N)[C@H](O)[C@@H]1OP(=O)([O-])[O-])[C@@H](O)C(=O)NCCC(=O)NCCSC(=O)CCC(=O)[O-]
- D-phenylalanine (MNXM2365; chebi:57981), C9H11NO2, charge 0, SMILES [NH3+][C@H](CC1=CC=CC=C1)C(=O)[O-]
- N-Succinyl-D-phenylalanine (MNXM164970; sabiorkM:24604)
- CoA (MNXM727276; chebi:57287), C21H32N7O16P3S, charge -4, SMILES CC(C)(COP(=O)([O-])OP(=O)([O-])OC[C@H]1O[C@@H](N2C=NC3=C2N=CN=C3N)[C@H](O)[C@@H]1OP(=O)([O-])[O-])[C@@H](O)C(=O)NCCC(=O)NCCS
EC numbers: 2.3.1

The same reaction in each source database:
- SABIO-RK 9796: Succinyl-CoA + D-Phenylalanine = Coenzyme A + N-Succinyl-D-phenylalanine
